Rifampin (part 3 of 3)
Homo sapiens, Comparative Toxicogenomics Database, MeSH D012293

- Rifampin inhibits the reaction [SLCO1B1 protein results in increased uptake of estradiol-17 beta-glucuronide] (PMID 32305507)
- Rifampin inhibits the reaction [SLCO1B1 protein results in increased uptake of estrone sulfate] (PMID 32003934)
- Rifampin inhibits the reaction [SLCO1B1 protein results in increased uptake of Mesalamine] (PMID 21430235)
- Rifampin inhibits the reaction [SLCO1B1 protein results in increased uptake of Sulfobromophthalein] (PMID 21430235)
- Rifampin inhibits the reaction [SLCO1B1 protein results in increased uptake of Ursodeoxycholic Acid metabolite] (PMID 31299240)
- [Rifampin results in decreased activity of SLCO1B1 protein] which results in decreased uptake of Fluvastatin (PMID 32259555)
- SLCO1B1 protein affects the uptake of Rifampin (PMID 15652233)
- Rifampin inhibits the reaction [SLCO1B3 protein results in increased import of cyanoginosin LR] (PMID 17369605)
- Rifampin inhibits the reaction [SLCO1B3 protein results in increased susceptibility to Docetaxel] (PMID 38491867)
- Rifampin inhibits the reaction [SLCO1B3 protein results in increased uptake of epyrifenacil metabolite] (PMID 34619012)
- Rifampin inhibits the reaction [SLCO1B3 protein results in increased uptake of estradiol-17 beta-glucuronide] (PMID 32003934, 32305507)
- Rifampin inhibits the reaction [SLCO1B3 protein results in increased uptake of fexofenadine] (PMID 18180276)
- Rifampin inhibits the reaction [SLCO1B3 protein results in increased uptake of Hydroxyurea] (PMID 21256917)
- Rifampin inhibits the reaction [SLCO1B3 protein results in increased uptake of Mesalamine] (PMID 21430235)
- Rifampin inhibits the reaction [SLCO1B3 protein results in increased uptake of Sulfobromophthalein] (PMID 21430235)
- Rifampin inhibits the reaction [SLCO1B3 protein results in increased uptake of Ursodeoxycholic Acid metabolite] (PMID 31299240)
- Rifampin inhibits the reaction [Decitabine results in increased expression of SLCO2A1 mRNA] (PMID 23137910)
- Rifampin inhibits the reaction [Dextran Sulfate results in increased expression of SLCO2B1 mRNA] (PMID 38423481)
- Rifampin inhibits the reaction [Lipopolysaccharides results in increased expression of SLCO2B1 mRNA] (PMID 38423481)
- Rifampin inhibits the reaction [SLCO2B1 protein results in increased uptake of Mesalamine] (PMID 21430235)
- Rifampin inhibits the reaction [SLCO2B1 protein results in increased uptake of Sulfobromophthalein] (PMID 21430235)
- [Tetrachlorodibenzodioxin co-treated with Rifampin] results in increased expression of UGT1A1 mRNA (PMID 29162470)
- pimecrolimus inhibits the reaction [Rifampin results in increased expression of UGT1A3 mRNA] (PMID 29356861)
- VKORC1 alternative form affects the susceptibility to Rifampin (PMID 36789833)

Effects on cell and tissue processes:
- [Pyrazinamide co-treated with Rifampin co-treated with Isoniazid co-treated with Ethambutol] results in increased activation of immune response, in Blood, Leukocytes, Mononuclear (PMID 27933861)
- [[Pyrazinamide co-treated with Rifampin co-treated with Isoniazid co-treated with Ethambutol] results in increased activation of immune response] promotes the reaction [Ethambutol results in increased positive regulation of activated T cell proliferation], in T-Lymphocytes (PMID 27933861)
- [[Pyrazinamide co-treated with Rifampin co-treated with Isoniazid co-treated with Ethambutol] results in increased activation of immune response] promotes the reaction [Ethambutol results in increased secretion of GZMB protein], in T-Lymphocytes (PMID 27933861)
- [[Pyrazinamide co-treated with Rifampin co-treated with Isoniazid co-treated with Ethambutol] results in increased activation of immune response] promotes the reaction [Ethambutol results in increased secretion of IFNG protein], in T-Lymphocytes (PMID 27933861)
- [[Pyrazinamide co-treated with Rifampin co-treated with Isoniazid co-treated with Ethambutol] results in increased activation of immune response] promotes the reaction [Ethambutol results in increased secretion of IL13 protein], in T-Lymphocytes (PMID 27933861)
- [[Pyrazinamide co-treated with Rifampin co-treated with Isoniazid co-treated with Ethambutol] results in increased activation of immune response] promotes the reaction [Rifampin results in increased positive regulation of activated T cell proliferation], in T-Lymphocytes (PMID 27933861)
- [[Pyrazinamide co-treated with Rifampin co-treated with Isoniazid co-treated with Ethambutol] results in increased activation of immune response] promotes the reaction [Rifampin results in increased secretion of GZMB protein], in T-Lymphocytes (PMID 27933861)
- [[Pyrazinamide co-treated with Rifampin co-treated with Isoniazid co-treated with Ethambutol] results in increased activation of immune response] promotes the reaction [Rifampin results in increased secretion of IFNG protein], in T-Lymphocytes (PMID 27933861)
- [[Pyrazinamide co-treated with Rifampin co-treated with Isoniazid co-treated with Ethambutol] results in increased activation of immune response] promotes the reaction [Rifampin results in increased secretion of IL13 protein], in T-Lymphocytes (PMID 27933861)
- [[Pyrazinamide co-treated with Rifampin co-treated with Isoniazid co-treated with Ethambutol] results in increased activation of immune response] which results in increased positive regulation of CD4-positive, alpha-beta T cell differentiation, in Blood, Leukocytes, Mononuclear (PMID 27933861)
- [[Pyrazinamide co-treated with Rifampin co-treated with Isoniazid co-treated with Ethambutol] results in increased activation of immune response] which results in increased positive regulation of CD8-positive, alpha-beta T cell differentiation, in Blood, Leukocytes, Mononuclear (PMID 27933861)
- Rifampin results in increased androgen metabolic process, in Hepatocytes, Cell Line, Tumor (PMID 18347083)
- [Rifampin results in increased androgen metabolic process] which results in increased chemical synthesis of 6 beta-hydroxytestosterone, in Hepatocytes, Cell Line, Tumor (PMID 18347083)
- [Rifampin results in increased androgen metabolic process] which results in increased hydroxylation of Testosterone, in Hepatocytes, Cell Line, Tumor (PMID 18347083)
- 4-phenylbutyric acid inhibits the reaction [Rifampin results in increased apoptotic process], in Liver, Cell Line, Transformed (PMID 27470132)
- DDIT3 protein promotes the reaction [Rifampin results in increased apoptotic process], in Liver, Cell Line, Transformed (PMID 27470132)
- Mifepristone inhibits the reaction [Rifampin inhibits the reaction [FAS protein results in increased apoptotic process]], in T-Lymphocytes (PMID 12645856)
- [Mifepristone results in decreased activity of NR3C1 protein] inhibits the reaction [Rifampin inhibits the reaction [FAS protein results in increased apoptotic process]], in Jurkat Cells (PMID 11958592)
- Rifampin inhibits the reaction [cyanoginosin LR results in increased apoptotic process], in HEK293 Cells (PMID 17369605)
- Rifampin inhibits the reaction [FAS protein results in increased apoptotic process], in Jurkat Cells (PMID 11958592)
- Rifampin inhibits the reaction [FAS protein results in increased apoptotic process], in T-Lymphocytes (PMID 12645856)
- [Rifampin results in decreased activity of NFKBIA protein] inhibits the reaction [FAS protein results in increased apoptotic process], in Jurkat Cells (PMID 11958592)
- Rifampin results in decreased apoptotic process, in Lung, Epithelial Cells, Cell Line, Tumor (PMID 21357946)
- Rifampin results in increased apoptotic process, in Liver, Cell Line, Transformed (PMID 27470132)
- 4-phenylbutyric acid inhibits the reaction [Rifampin results in increased ATP biosynthetic process], in Liver, Cell Line, Transformed (PMID 27470132)
- Rifampin results in increased ATP biosynthetic process, in Liver, Cell Line, Transformed (PMID 27470132)
- Rifampin affects ATP metabolic process, in Liver, Cell Line, Tumor (PMID 32535746)
- [Rifampin affects ATP metabolic process] which results in decreased abundance of Adenosine Triphosphate, in Liver, Cell Line, Tumor (PMID 32535746)
- ATP6V0A1 protein affects the reaction [[Rifampin inhibits the reaction [Rotenone results in increased autophagosome assembly]] which results in increased autolysosome], in Microglia, Cell Line, Transformed (PMID 31648047)
- [Rifampin inhibits the reaction [Rotenone results in increased autophagosome assembly]] which results in increased autolysosome, in Microglia, Cell Line, Transformed (PMID 31648047)
- Rifampin inhibits the reaction [Rotenone results in increased autophagosome assembly], in Microglia, Cell Line, Transformed (PMID 31648047)
- Rifampin inhibits the reaction [Warfarin results in decreased blood coagulation], in Blood (PMID 24594507)
- [Acetaminophen co-treated with Rifampin] results in decreased cell population proliferation, in Hepatocytes, Cell Line (PMID 25069801)
- allyl isothiocyanate inhibits the reaction [[Acetaminophen co-treated with Rifampin] results in decreased cell population proliferation], in Hepatocytes, Cell Line (PMID 25069801)
- allyl isothiocyanate inhibits the reaction [[Amiodarone co-treated with Rifampin] results in decreased cell population proliferation], in Hepatocytes, Cell Line (PMID 25069801)
- [Amiodarone co-treated with Rifampin] results in decreased cell population proliferation, in Hepatocytes, Cell Line (PMID 25069801)
- DDIT3 protein promotes the reaction [Rifampin results in decreased cell population proliferation], in Liver, Cell Line, Transformed (PMID 27470132)
- Rifampin results in decreased cell population proliferation, in Liver, Cell Line, Transformed (PMID 27470132)
- [astragaloside A co-treated with atractylenolide I co-treated with Rifampin co-treated with coumarin] results in decreased cellular metabolic process, in Hep G2 Cells (PMID 35354423)
- [astragaloside A co-treated with atractylenolide I co-treated with Rifampin] results in decreased cellular metabolic process, in Hep G2 Cells (PMID 35354423)
- [astragaloside A co-treated with coumarin co-treated with Rifampin] results in decreased cellular metabolic process, in Hep G2 Cells (PMID 35354423)
- [atractylenolide I co-treated with coumarin co-treated with Rifampin] results in decreased cellular metabolic process, in Hep G2 Cells (PMID 35354423)
- [Isoniazid co-treated with Rifampin co-treated with Pyrazinamide co-treated with Ethambutol] affects the reaction [Bile Acids and Salts results in decreased cellular metabolic process], in Liver, Cell Line, Tumor (PMID 35835356)
- [Isoniazid co-treated with Rifampin co-treated with Pyrazinamide co-treated with Ethambutol] results in decreased cellular metabolic process, in Liver, Cell Line, Tumor (PMID 35835356)
- [Rifampin co-treated with Acetaminophen] results in decreased cellular metabolic process, in Hep G2 Cells (PMID 35354423)
- [Rifampin co-treated with coumarin co-treated with Econazole] results in decreased cellular metabolic process, in Hep G2 Cells (PMID 35354423)
- [Rifampin co-treated with coumarin] results in decreased cellular metabolic process, in Hep G2 Cells (PMID 35354423)
- [Rifampin co-treated with Econazole] results in decreased cellular metabolic process, in Hep G2 Cells (PMID 35354423)
- Rifampin inhibits the reaction [[Acetaminophen co-treated with [ferric nitrate results in increased abundance of Iron]] results in decreased cellular metabolic process], in Hep G2 Cells (PMID 31678598)
- Rifampin inhibits the reaction [[Acetaminophen co-treated with [ferric nitrate results in increased abundance of Iron]] results in decreased cellular metabolic process], in HeLa Cells (PMID 31678598)
- Rifampin inhibits the reaction [[SLCO1B3 protein results in increased susceptibility to Docetaxel] which results in decreased cellular metabolic process], in HEK293 Cells (PMID 38491867)
- Rifampin results in decreased cellular metabolic process, in Liver, Cell Line, Tumor (PMID 32535746)
- Rifampin promotes the reaction [Benzo(a)pyrene results in increased cellular response to DNA damage stimulus], in Hep G2 Cells (PMID 28428138)
- Rifampin inhibits the reaction [[CYP2C8 protein results in increased susceptibility to Amodiaquine] which results in increased cysteine-type endopeptidase activity involved in apoptotic process], in Hep G2 Cells (PMID 31629065)
- Rifampin results in decreased fatty acid oxidation, in Liver, Cell Line, Tumor, Mitochondria (PMID 32535746)
- [Rifampin results in decreased fatty acid oxidation] which results in decreased oxidation of Palmitic Acid, in Liver, Cell Line, Tumor, Mitochondria (PMID 32535746)
- Ketoconazole inhibits the reaction [Rifampin results in decreased glucose catabolic process], in Hep G2 Cells (PMID 26616219)
- NR1I2 protein promotes the reaction [Rifampin results in decreased glucose catabolic process], in Hep G2 Cells (PMID 26616219)
- Resveratrol inhibits the reaction [Rifampin results in decreased glucose catabolic process], in Hep G2 Cells (PMID 26616219)
- Rifampin results in decreased glucose catabolic process, in Hep G2 Cells (PMID 26616219)
- Rifampin promotes the reaction [[Imatinib Mesylate affects glutathione metabolic process] which results in decreased abundance of Glutathione], in Hep G2 Cells (PMID 35190838)
- Dimethyl Sulfoxide affects the reaction [Rifampin affects histone H3 acetylation], in Hep G2 Cells (PMID 31877331)
- Rifampin affects histone H3 acetylation, in Hep G2 Cells (PMID 31877331)
- Dimethyl Sulfoxide affects the reaction [Rifampin affects histone H4 acetylation], in Hep G2 Cells (PMID 31877331)
- Rifampin affects histone H4 acetylation, in Hep G2 Cells (PMID 31877331)
- Dimethyl Sulfoxide affects the reaction [Rifampin affects histone H4-K12 acetylation], in Hep G2 Cells (PMID 31877331)
- Rifampin affects histone H4-K12 acetylation, in Hep G2 Cells (PMID 31877331)
- Dimethyl Sulfoxide affects the reaction [Rifampin affects histone H4-R3 methylation], in Hep G2 Cells (PMID 31877331)
- Rifampin affects histone H4-R3 methylation, in Hep G2 Cells (PMID 31877331)
- Rifampin affects import into cell, in MCF-7 Cells (PMID 38101600)
- Rifampin affects import into cell, in MDA-MB-231 Cells (PMID 38101600)
- Rifampin affects import into cell, in Neuroglia, Cell Line, Tumor (PMID 38101600)
- [Rifampin affects import into cell] which results in decreased uptake of Probenecid analog, in MCF-7 Cells (PMID 38101600)
- [Rifampin affects import into cell] which results in decreased uptake of Probenecid analog, in MDA-MB-231 Cells (PMID 38101600)
- [Rifampin affects import into cell] which results in increased uptake of Probenecid analog, in Neuroglia, Cell Line, Tumor (PMID 38101600)
- Rifampin results in increased lactate biosynthetic process, in Hep G2 Cells (PMID 27461009)
- Rifampin inhibits the reaction [N-Formylmethionine Leucyl-Phenylalanine results in increased leukocyte chemotaxis], in Neutrophils (PMID 6318656)
- Rifampin inhibits the reaction [N-formylmethionylphenylalanine results in increased leukocyte chemotaxis], in Neutrophils (PMID 6318656)
- Rifampin inhibits the reaction [pepstatin results in increased leukocyte chemotaxis], in Neutrophils (PMID 6318656)
- Rifampin affects lipid biosynthetic process, in Liver, Cell Line, Tumor (PMID 32535746)
- [Rifampin affects lipid biosynthetic process] which results in decreased abundance of Lipids, in Liver, Cell Line, Tumor (PMID 32535746)
- Rifampin results in increased lipid biosynthetic process, in Hepatocytes, Cells, Cultured (PMID 25628225)
- ATP6V0A1 protein affects the reaction [Rifampin inhibits the reaction [Rotenone results in increased lysosomal lumen pH elevation]], in Microglia, Cell Line, Transformed, Lysosomes (PMID 31648047)
- Rifampin inhibits the reaction [Rotenone results in increased lysosomal lumen pH elevation], in Microglia, Cell Line, Transformed, Lysosomes (PMID 31648047)
- [Rifampin co-treated with triphenyl phosphate] results in increased micronucleus organization, in Hep G2 Cells (PMID 36372259)
- Rifampin results in increased micronucleus organization, in Hep G2 Cells (PMID 38823534)
- Rifampin inhibits the reaction [[Acetaminophen co-treated with [ferric nitrate results in increased abundance of Iron]] results in increased mitochondrial depolarization], in Hep G2 Cells, Mitochondrial Membranes (PMID 31678598)
- Rifampin affects NAD metabolic process, in Hep G2 Cells (PMID 27461009)
- Rifampin inhibits the reaction [[CYP2C8 protein results in increased susceptibility to Amodiaquine] which results in increased necrotic cell death], in Hep G2 Cells (PMID 31629065)
- [Oxaliplatin results in increased negative regulation of cell population proliferation] inhibits the reaction [Rifampin results in increased activity of NR1I2 protein], in Colon, Cell Line, Tumor (PMID 35678845)
- Rifampin results in increased negative regulation of mitochondrial membrane potential, in Hep G2 Cells (PMID 27461009)
- Rifampin results in increased neutral lipid biosynthetic process, in Liver, Cell Line, Tumor (PMID 32535746)
- ursodoxicoltaurine inhibits the reaction [Rifampin results in increased neutral lipid biosynthetic process], in Liver, Cell Line, Tumor (PMID 32535746)
- Rifampin results in increased positive regulation of activated T cell proliferation, in T-Lymphocytes (PMID 27933861)
- Rifampin promotes the reaction [Galactosamine results in increased positive regulation of apoptotic DNA fragmentation], in Hep G2 Cells (PMID 17936189)
- Rifampin inhibits the reaction [arsenic acid results in increased positive regulation of cell death], in HEK293 Cells (PMID 16479312)
- Rifampin inhibits the reaction [arsenite results in increased positive regulation of cell death], in HEK293 Cells (PMID 16479312)
- Rifampin promotes the reaction [neferine results in increased positive regulation of cell death], in Hep G2 Cells (PMID 25451576)
- Rifampin results in increased positive regulation of cell death, in Hepatocytes, Cells, Cultured (PMID 22524704)
- Rifampin results in increased positive regulation of cell death, in Hep G2 Cells (PMID 22524704)
- Ketoconazole inhibits the reaction [Rifampin results in decreased positive regulation of glucose import], in Hep G2 Cells (PMID 26616219)
- NR1I2 protein promotes the reaction [Rifampin results in decreased positive regulation of glucose import], in Hep G2 Cells (PMID 26616219)
- Resveratrol inhibits the reaction [Rifampin results in decreased positive regulation of glucose import], in Hep G2 Cells (PMID 26616219)
- Rifampin results in decreased positive regulation of glucose import, in Hep G2 Cells (PMID 26616219)
- Rifampin results in increased positive regulation of mitophagy, in Hep G2 Cells (PMID 27461009)
- Rifampin results in increased positive regulation of protein localization to nucleus, in Liver, Cell Line (PMID 32682830)
- [Rifampin results in increased positive regulation of protein localization to nucleus] which affects the localization of NR1I2 protein, in Liver, Cell Line (PMID 32682830)
- Rifampin inhibits the reaction [[Acetaminophen co-treated with [ferric nitrate results in increased abundance of Iron]] results in increased reactive oxygen species biosynthetic process], in Hep G2 Cells, Intracellular Space (PMID 31678598)
- Rifampin results in decreased response to oxidative stress, in Lung, Epithelial Cells, Cell Line, Tumor (PMID 21357946)
- Rifampin affects urea cycle, in Hepatocytes, Cells, Cultured (PMID 24685772)
- [Rifampin co-treated with Acetaminophen] affects urea cycle, in Hepatocytes, Cells, Cultured (PMID 24685772)
- Rifampin results in increased xenobiotic catabolic process, in Hepatocytes, Cell Line, Tumor (PMID 27917125)
- Rifampin results in increased xenobiotic catabolic process, in Hepatocytes, Cells, Cultured (PMID 27917125)
- Rifampin results in increased xenobiotic catabolic process, in Blood (PMID 27917125)
- [Rifampin results in increased xenobiotic catabolic process] which results in increased chemical synthesis of 1,7-dimethylxanthine, in Hepatocytes, Cell Line, Tumor (PMID 27917125)
- [Rifampin results in increased xenobiotic catabolic process] which results in increased chemical synthesis of 1,7-dimethylxanthine, in Hepatocytes, Cells, Cultured (PMID 27917125)
- [Rifampin results in increased xenobiotic catabolic process] which results in increased chemical synthesis of 1-hydroxymethylmidazolam, in Hepatocytes, Cell Line, Tumor (PMID 27917125)
- [Rifampin results in increased xenobiotic catabolic process] which results in increased chemical synthesis of 1-hydroxymethylmidazolam, in Hepatocytes, Cells, Cultured (PMID 27917125)
- [Rifampin results in increased xenobiotic catabolic process] which results in increased chemical synthesis of 5-hydroxymethylomeprazole, in Hepatocytes, Cell Line, Tumor (PMID 27917125)
- [Rifampin results in increased xenobiotic catabolic process] which results in increased chemical synthesis of 5-hydroxymethylomeprazole, in Hepatocytes, Cells, Cultured (PMID 27917125)
- [Rifampin results in increased xenobiotic catabolic process] which results in increased chemical synthesis of 8-hydroxyefavirenz, in Hepatocytes, Cell Line, Tumor (PMID 27917125)
- [Rifampin results in increased xenobiotic catabolic process] which results in increased chemical synthesis of 8-hydroxyefavirenz, in Hepatocytes, Cells, Cultured (PMID 27917125)
- [Rifampin results in increased xenobiotic catabolic process] which results in increased chemical synthesis of alpha-hydroxymetoprolol, in Hepatocytes, Cell Line, Tumor (PMID 27917125)
- [Rifampin results in increased xenobiotic catabolic process] which results in increased chemical synthesis of alpha-hydroxymetoprolol, in Hepatocytes, Cells, Cultured (PMID 27917125)
- [Rifampin results in increased xenobiotic catabolic process] which results in increased chemical synthesis of losartan carboxylic acid, in Hepatocytes, Cell Line, Tumor (PMID 27917125)
- [Rifampin results in increased xenobiotic catabolic process] which results in increased chemical synthesis of losartan carboxylic acid, in Hepatocytes, Cells, Cultured (PMID 27917125)
- [Rifampin results in increased xenobiotic catabolic process] which results in increased hydroxylation of efavirenz, in Hepatocytes, Cell Line, Tumor (PMID 27917125)
- [Rifampin results in increased xenobiotic catabolic process] which results in increased hydroxylation of efavirenz, in Hepatocytes, Cells, Cultured (PMID 27917125)
- [Rifampin results in increased xenobiotic catabolic process] which results in increased hydroxylation of Metoprolol, in Hepatocytes, Cell Line, Tumor (PMID 27917125)
- [Rifampin results in increased xenobiotic catabolic process] which results in increased hydroxylation of Metoprolol, in Hepatocytes, Cells, Cultured (PMID 27917125)
- [Rifampin results in increased xenobiotic catabolic process] which results in increased hydroxylation of Midazolam, in Hepatocytes, Cell Line, Tumor (PMID 27917125)
- [Rifampin results in increased xenobiotic catabolic process] which results in increased hydroxylation of Midazolam, in Hepatocytes, Cells, Cultured (PMID 27917125)
- [Rifampin results in increased xenobiotic catabolic process] which results in increased hydroxylation of Omeprazole, in Hepatocytes, Cell Line, Tumor (PMID 27917125)
- [Rifampin results in increased xenobiotic catabolic process] which results in increased hydroxylation of Omeprazole, in Hepatocytes, Cells, Cultured (PMID 27917125)
- [Rifampin results in increased xenobiotic catabolic process] which results in increased metabolism of Caffeine, in Hepatocytes, Cell Line, Tumor (PMID 27917125)
- [Rifampin results in increased xenobiotic catabolic process] which results in increased metabolism of Caffeine, in Hepatocytes, Cells, Cultured (PMID 27917125)
- [Rifampin results in increased xenobiotic catabolic process] which results in increased metabolism of Losartan, in Hepatocytes, Cell Line, Tumor (PMID 27917125)
- [Rifampin results in increased xenobiotic catabolic process] which results in increased metabolism of Losartan, in Hepatocytes, Cells, Cultured (PMID 27917125)
- [Rifampin results in increased xenobiotic catabolic process] which results in increased metabolism of Losartan, in Blood (PMID 27917125)
- [Rifampin results in increased xenobiotic catabolic process] which results in increased metabolism of Midazolam, in Blood (PMID 27917125)
- [Rifampin results in increased xenobiotic catabolic process] which results in increased metabolism of Omeprazole, in Blood (PMID 27917125)
- Ketoconazole inhibits the reaction [Rifampin results in decreased xenobiotic export from cell], in Caco-2 Cells (PMID 26301745)
- Ketoconazole inhibits the reaction [[Rifampin results in decreased xenobiotic export from cell] which results in decreased export of clausenamide], in Caco-2 Cells (PMID 26301745)
- Rifampin results in decreased xenobiotic export from cell, in Caco-2 Cells (PMID 26301745)
- [Rifampin results in decreased xenobiotic export from cell] which results in decreased export of clausenamide, in Caco-2 Cells (PMID 26301745)
- Verapamil inhibits the reaction [Rifampin results in decreased xenobiotic export from cell], in Caco-2 Cells (PMID 26301745)
- Verapamil inhibits the reaction [[Rifampin results in decreased xenobiotic export from cell] which results in decreased export of clausenamide], in Caco-2 Cells (PMID 26301745)
- Rifampin results in increased xenobiotic metabolic process, in Microsomes, Liver (PMID 18799805)
- Rifampin results in increased xenobiotic metabolic process, in Liver, Cell Line, Tumor (PMID 35597399)
- [Rifampin results in increased xenobiotic metabolic process] which results in increased metabolism of amprenavir, in Microsomes, Liver (PMID 18799805)
- [Rifampin results in increased xenobiotic metabolic process] which results in increased metabolism of Midazolam, in Microsomes, Liver (PMID 18799805)
- [Rifampin results in increased xenobiotic metabolic process] which results in increased metabolism of Nelfinavir, in Microsomes, Liver (PMID 18799805)
- [Rifampin results in increased xenobiotic metabolic process] which results in increased metabolism of perampanel, in Liver, Cell Line, Tumor (PMID 35597399)
- [Rifampin results in increased xenobiotic metabolic process] which results in increased metabolism of rufinamide, in Liver, Cell Line, Tumor (PMID 35597399)
- [Rifampin results in increased xenobiotic metabolic process] which results in increased metabolism of Saquinavir, in Microsomes, Liver (PMID 18799805)
- [Rifampin results in increased xenobiotic metabolic process] which results in increased metabolism of stiripentol, in Liver, Cell Line, Tumor (PMID 35597399)
